EC 2.8.2.4: estrone sulfotransferase (BRENDA) (part 1 of 6)
KEGG pathways: Flavone and flavonol biosynthesis; Steroid hormone biosynthesis
MetaCyc pathways: dopamine degradation; quercetin sulfate biosynthesis

Forbes-Bamforth, K.J.; Coughtrie, M.W.H. Identification of a new adult human liver sulfotransferase with specificity for endogenous and xenobiotic estrogens (1994), Biochem. Biophys. Res. Commun., 198, 707-711.
Organisms: Homo sapiens
Protein: human
Natural substrates and products: 3'-phosphoadenylylsulfate + estrone <=> adenosine 3',5'-bisphosphate + estrone 3-sulfate
Substrates and products: 3'-phosphoadenylylsulfate + 17alpha ethinyl estradiol <=> adenosine 3',5'-bisphosphate + 17alpha ethinyl estradiol 3-sulfate
Localisation: cytosol
Source tissue: liver
Subunits: dimer (2 * 35000, immunoblot analysis)
Molecular weight: 35000 Da (2 * 35000, immunoblot analysis)

Chetrite, G.; Pasqualini, J.R. Steroid sulphotransferase and 17beta-hydroxysteroid dehydrogenase activities in Ishikawa human endometrial adenocarcinoma cells (1997), J. Steroid Biochem. Mol. Biol., 61, 27-34.
Organisms: Homo sapiens
Protein: human
Natural substrates and products: 3'-phosphoadenylylsulfate + estradiol <=> adenosine 3',5'-bisphosphate + estradiol 3-sulfate; 3'-phosphoadenylylsulfate + estrone <=> adenosine 3',5'-bisphosphate + estrone 3-sulfate
Substrates and products: 3'-phosphoadenylylsulfate + estriol <=> adenosine 3',5'-bisphosphate + estriol 3-sulfate
KM: 0.0000105 mM for estradiol (pH 7.4, 37°C, Ishikawa cells)
Source tissue: adenocarcinoma cell (Ishikawa endometrial adenocarcinoma)

Kakuta, Y.; Pedersen, L.C.; Chae, K.; Song, W.C.; Leblanc, D.; London, R.; Carter, C.W.; Negishi, M. Mouse steroid sulfotransferases. Substrate specificity and preliminary X-ray crystallographic analysis (1998), Biochem. Pharmacol., 55, 313-317.
Organisms: Mus musculus
Protein: mouse
Crystal structure: crystals belong to orthorhombic space group P2(1)2(1)2

Nakamura, Y.; Miki, Y.; Suzuki, T.; Nakata, T.; Darnel, A.D.; Moriya, T.; Tazawa, C.; Saito, H.; Ishibashi, T.; Takahashi, S.; Yamada, S.; Sasano, H. Steroid sulfatase and estrogen sulfotransferase in the atherosclerotic human aorta (2003), Am. J. Pathol., 163, 1329-1339.
Organisms: Homo sapiens
Protein: human
Natural substrates and products: 3'-phosphoadenylylsulfate + estrone <=> adenosine 3',5'-bisphosphate + estrone 3-sulfate
Source tissue: abdomen; aorta (female aortic smooth muscle cell line CRL-1999 cell); T/G HA-VSMC cell
Application: medicine (diagnosis of atherosclerotic changes, enzymatic distribution and involvement in the development and pathogenesis of atherosclerosis is different between males and females)
Names used: EST

Adams, J.B. Enzymic synthesis of steroid sulphates. V. On the binding of estrogens to estrogen sulphotransferase (1967), Biochim. Biophys. Acta, 146, 522-528.
Organisms: Bos taurus
Protein: bovine
Natural substrates and products: 3'-phosphoadenylylsulfate + estrone <=> adenosine 3',5'-bisphosphate + estrone 3-sulfate
Substrates and products: 3'-phosphoadenylylsulfate + 16-epiestriol <=> adenosine 3',5'-bisphosphate + 16-epiestriol 3-sulfate (1,3,5(10)estratiene-3,16beta,17beta-triol); 3'-phosphoadenylylsulfate + 17-deoxyestrone <=> adenosine 3',5'-bisphosphate + 17-deoxyestrone 3-sulfate; 3'-phosphoadenylylsulfate + 17-epiestriol <=> adenosine 3',5'-bisphosphate + 17-epiestriol 3-sulfate; 3'-phosphoadenylylsulfate + 17beta-estradiol <=> adenosine 3',5'-bisphosphate + estradiol 3-sulfate; 3'-phosphoadenylylsulfate + estriol <=> adenosine 3',5'-bisphosphate + estriol 3-sulfate
KM: 0.005 mM for estriol (pH 8.6, 37°C); 0.008 mM for 17-epiestriol (pH 8.6, 37°C); 0.014 mM for 17beta-estradiol; 0.014 mM for estrone (pH 8.6, 37°C); 0.014 mM for 16-epiestriol (pH 8.6, 37°C); 0.014 mM for 17-deoxyestrone (pH 8.6, 37°C)
Source tissue: adrenal gland

Adams, J.B.; Chulavatnatol, M. Enzymic synthesis of steroid sulphates. IV. The nature of the two forms of estrogen sulphotransferase of bovine adrenals (1967), Biochim. Biophys. Acta, 146, 509-521.
Organisms: Bos taurus
Protein: bovine
Natural substrates and products: 3'-phosphoadenylylsulfate + estrone <=> adenosine 3',5'-bisphosphate + estrone 3-sulfate
Substrates and products: 3'-phosphoadenylylsulfate + estriol <=> adenosine 3',5'-bisphosphate + estriol 3-sulfate
Source tissue: adrenal gland
Molecular weight: 67000 Da (enzyme form B, gel filtration)
Purification: isoforms A and B highly purified

Adams, J.B.; Poulos, A. Enzymic synthesis of steroid sulphates. III. Isolation and properties of estrogen sulphotransferase of bovine adrenal glands (1967), Biochim. Biophys. Acta, 146, 493-508.
Organisms: Bos taurus
Protein: bovine
Natural substrates and products: 3'-phosphoadenylylsulfate + estrone <=> adenosine 3',5'-bisphosphate + estrone 3-sulfate (steroid metabolism)
Substrates and products: 3'-phosphoadenylylsulfate + 17beta-estradiol <=> adenosine 3',5'-bisphosphate + estradiol 3-sulfate; 3'-phosphoadenylylsulfate + estriol <=> adenosine 3',5'-bisphosphate + estriol 3-sulfate; 3'-phosphoadenylylsulfate + estrone <=> adenosine 3',5'-bisphosphate + estrone 3-sulfate; 3'-phosphoadenylylsulfate + hexestrol <=> adenosine 3',5'-bisphosphate + hexestrol 4-sulfate; 3'-phosphoadenylylsulfate + stilbestrol <=> adenosine 3',5'-bisphosphate + stilbestrol 4-sulfate; simple phenols, 2-naphthylamine and 3beta-hydroxysteroids are not sulfated, dienestrol is no substrate, dehydroepiandrosterone, phenol, p-nitrophenol, alpha-naphthol, beta-naphthol, beta-naphthylamine and 17 beta-estradiol-3-methyl ether fail to act as substrates
Metals and ions: Ca2+ (activated by, but no absolute requirement); Mg2+ (activated by, but no absolute requirement); Mn2+ (activated by, but no absolute requirement)
Activators (+): cysteine
Inhibitors (-): ADP (non-competitive inhibition); Co2+ (strong inhibition); only moderately sensitive to SH-blocking agents, no inhibition with EDTA up to 20 mM; Ni2+ (strong inhibition); o-Iodosobenzoate (sensitive above 10 mM); p-chloromercuribenzoate (sensitive above 1 mM); Zn2+ (strong inhibition)
Ki: 1.1 mM for ADP (pH 8.1, 37°C)
KM: 0.014 mM for 17beta-estradiol (pH 8.1, 37°C); 0.07 mM for adenosine 3',5'-bisphosphate (pH 8.1, 37°C)
Source tissue: adrenal gland
pH optimum: 8
Storage: 0°C, partially purified A form of enzyme loses only a small percentage of its activity on standing in ice for a period of 2 weeks, B form loses 50% of its initial activity in this time

Adams, J.B.; Ellyard, R.K. Enzymic synthesis of steroid sulphates. VIII. Inhibition of estrogen sulphotransferase by retinoic acid and free fatty acids (1972), Biochim. Biophys. Acta, 260, 724-730.
Organisms: Bos taurus
Protein: bovine
Natural substrates and products: 3'-phosphoadenylylsulfate + estrone <=> adenosine 3',5'-bisphosphate + estrone 3-sulfate
Inhibitors (-): 3'-AMP; adenosine 5'-phosphosulfate; adenosine 5'-sulfate; cetyltrimethylammonium bromide; fatty acid (unsaturated fatty acid of chain length C11-C14); myristate (inhibition is non-competitive with respect to the substrate estrone); retinoic acid; Sodium dodecyl sulfate
Ki: 1.49 mM for adenosine 5'-phosphosulfate (pH 7.5, 37°C); 3.37 mM for 3'-AMP (pH 7.5, 37°C); 5 mM for 3'-AMP (pH 7.5, 37°C); 5 mM for adenosine 5'-sulfate (pH 7.5, 37°C)
KM: 0.0027 mM for estrone (pH 7.5, 37°C)
Source tissue: adrenal gland

Adams, J.B.; Ellyard, R.K.; Low, J. Enzymic synthesis of steroid sulphates. IX. Physical and chemical properties of purified oestrogen sulphotransferase from bovine adrenal glands, the nature of its isoenzymic forms and a proposed model to explain its wave-like kinetics (1974), Biochim. Biophys. Acta, 370, 160-188.
Organisms: Bos taurus
Natural substrates and products: 3'-phosphoadenylylsulfate + estrone <=> adenosine 3',5'-bisphosphate + estrone 3-sulfate
Substrates and products: 3'-phosphoadenylylsulfate + 17beta-estradiol <=> adenosine 3',5'-bisphosphate + estradiol 3-sulfate
Activators (+): 2-mercaptoethanol (activation); cysteine
Inhibitors (-): 3'-AMP; 3'-phosphoadenylylsulfate (competitive inhibition); ADP (non-competitive inhibitor); ATP (mixed-type inhibition); p-hydroxymercuribenzoate
Ki: 0.056 mM for 3'-phosphoadenylylsulfate (pH 8.1, 37°C); 1.9 mM for 3'-AMP (pH 8.1, 37°C); 2.8 mM for ADP (pH 8.1, 37°C)
KM: 0.015 mM for estrone (pH 8.1, 37°C); 0.037 mM for 3'-phosphoadenylylsulfate (pH 8.1, 37°C)
Source tissue: adrenal gland
Subunits: monomer (1 * 74000, SDS-PAGE)
Molecular weight: 73800 Da (sedimentation equilibrium centrifugation); 74000 Da (sucrose density gradient, pH 5.8); 74800 Da (meniscus depletion method, sucrose density gradient centrifugation, pH 7.0); 76000 Da (sucrose density gradient centrifugation, pH 9.0)
Purification: adrenal enzyme

Adams, J.B.; Low, J. Enzymic synthesis of steroid sulphates. X. Isolation of oestrogen sulphotransferase from bovine placenta and comparison of its properties with adrenal oestrogen sulphotransferase (1974), Biochim. Biophys. Acta, 370, 189-196.
Organisms: Bos taurus
Natural substrates and products: 3'-phosphoadenylylsulfate + estrone <=> adenosine 3',5'-bisphosphate + estrone 3-sulfate
Substrates and products: 3'-phosphoadenylylsulfate + estriol <=> adenosine 3',5'-bisphosphate + estriol 3-sulfate; dehydroepiandrosterone, etiocholanolone, 11-deoxycorticosterone, 17beta-oestradiol-3-methyl ether, testosterone, pregnenolone, beta-naphthylamine and p-nitrophenol are no substrates
Activators (+): 2-mercaptoethanol (activation); dithiothreitol (activation up to 0.005 mM)
Inhibitors (-): dithiothreitol (inhibition above 0.005 mM)
Specific activity: 0.01 µmol/min/mg
Source tissue: adrenal gland; placenta
Molecular weight: 74000-76000 Da (SDS-PAGE)
pH optimum: 6.2 (placental enzyme)
pH range: 5.5-8.5
Purification: placental enzyme

Rozhin, J.; Soderstrom, R.L.; Brooks, S.C. Specificity studies on bovine adrenal estrogen sulfotransferase (1974), J. Biol. Chem., 249, 2079-2087.
Organisms: Bos taurus
Protein: bovine
Natural substrates and products: 3'-phosphoadenylylsulfate + estrone <=> adenosine 3',5'-bisphosphate + estrone 3-sulfate
Substrates and products: 3'-phosphoadenylylsulfate + 1,3,5(10)-estratrien-3,16alpha,17beta-triol <=> adenosine 3',5'-bisphosphate + 1,3,5(10)-estratrien-16alpha,17beta-diol 3-sulfate; 3'-phosphoadenylylsulfate + 1,3,5(10)-estratrien-3,17alpha-diol <=> adenosine 3',5'-bisphosphate + 1,3,5(10)-estratrien 17alpha-ol-3-sulfate; 3'-phosphoadenylylsulfate + 1,3,5(10)-estratrien-3,17beta-diol-17-monoacetate <=> adenosine 3',5'-bisphosphate + ?; 3'-phosphoadenylylsulfate + 1,3,5(10)-estratrien-3,17beta-diol-17-monoglucosiduronate <=> adenosine 3',5'-bisphosphate + ? (very low sulfation rate); 3'-phosphoadenylylsulfate + 1,3,5(10)-estratrien-3,17beta-diol-17-monovalerinate <=> adenosine 3',5'-bisphosphate + ?; 3'-phosphoadenylylsulfate + 1,3,5(10)-estratrien-3-ol <=> adenosine 3',5'-bisphosphate + 1,3,5(10)-estratrien 3-sulfate; 3'-phosphoadenylylsulfate + 11-hydroxy-1,3,5(10)-estratrien-17-one <=> adenosine 3',5'-bisphosphate + ?; 3'-phosphoadenylylsulfate + 16-epiestriol <=> adenosine 3',5'-bisphosphate + 16-epiestriol 3-sulfate (1,3,5(10)estratiene-3,16beta,17beta-triol); 3'-phosphoadenylylsulfate + 17alpha-ethynyl-1,3,5(10)-estratrien-3,17beta-diol <=> adenosine 3',5'-bisphosphate + 17alpha-ethynyl-1,3,5(10)-estratrien-17beta-ol 3-sulfate; 3'-phosphoadenylylsulfate + 3,16alpha-dihydroxy-1,3,5(10)-estratrien-17-one <=> adenosine 3',5'-bisphosphate + 16-alpha-hydroxy-1,3,5(10)-estratrien-17-one 3-sulfate; 3'-phosphoadenylylsulfate + 3,17beta-dihydroxy-1,3,5(10),9-estratetraen-12-one <=> adenosine 3',5'-bisphosphate + ?; 3'-phosphoadenylylsulfate + 3,17beta-dihydroxy-1,3,5(10)-estratrien-6-one <=> adenosine 3',5'-bisphosphate + ? (high sulfation rate); 3'-phosphoadenylylsulfate + 3-hydroxy-1,3,5(10),6,8-estrapentaen-17-one <=> adenosine 3',5'-bisphosphate + 1,3,5(10),6,8-estrapentaen-17-one 3-sulfate; 3'-phosphoadenylylsulfate + 3-hydroxy-1,3,5(10),6-estratetraen-17-one <=> adenosine 3',5'-bisphosphate + 1,3,5(10),6-estratetraen-17-one 3-sulfate; 3'-phosphoadenylylsulfate + 3-hydroxy-1,3,5(10),7-estratetraen-17-one <=> adenosine 3',5'-bisphosphate + ?; 3'-phosphoadenylylsulfate + 3-hydroxy-1,3,5(10),9-estratetraen-12,17-dione <=> adenosine 3',5'-bisphosphate + 1,3,5(10),9-estratetraen-12,17-dione 3-sulfate; 3'-phosphoadenylylsulfate + 3-hydroxy-1,3,5(10)-estratrien-16-one <=> adenosine 3',5'-bisphosphate + 1,3,5(10)-estratriene-16-one 3-sulfate; 3'-phosphoadenylylsulfate + 4-nitro-1,3,5(10)estratrien-3,17beta-diol <=> adenosine 3',5'-bisphosphate + ?; 3'-phosphoadenylylsulfate + 7alpha-methyl-1,3,5(10)-estratrien-3,17beta-diol <=> adenosine 3',5'-bisphosphate + 7alpha-methyl-1,3,5(10)-estratrien 3-sulfate; 3'-phosphoadenylylsulfate + 7alpha-methyl-3-hydroxy-1,3,5(10)-estratrien-17-one <=> adenosine 3',5'-bisphosphate + ?; enzyme does not sulfate an OH in position 2 or 4 of estrogens but sulfates, with decreased efficiency, the phenolic-OH on 6-benzoyl-naphthol, anthraquinone, fluorenes, diphenyl and tetraline, almost no sulfation of 4-hydroxybenzoic acid esters
Source tissue: adrenal gland
pH optimum: 8.1

Rozhin, J.; Huo, A.; Zemlicka, J.; Brooks, S.C. Studies on bovine adrenal estrogen sulfotransferase. Inhibition and possible involvement of adenine-estrogen stacking (1977), J. Biol. Chem., 252, 7214-7220.
Organisms: Bos taurus
Protein: bovine
Natural substrates and products: 3'-phosphoadenylylsulfate + estrone <=> adenosine 3',5'-bisphosphate + estrone 3-sulfate
Inhibitors (-): (17beta)-3,17-dihydroxy-1,3,5(10)estatriene-6-one; (17beta)-3-methoxyestra-1(10),2,4-trien-17-ol; 1,3,5(10)estatriene-17beta-ol; 1,3,5(10)estatriene-3,16alpha,17beta-triol; 1,3,5(10)estatriene-3,16alpha-diol; 1,3,5(10)estatriene-3,16beta,17beta-triol; 1,3,5(10)estatriene-3,17beta-diol; 1,3,5(10)estatriene-3,17beta-diol 17beta-phosphate; 1,3,5(10)estatriene-3,17beta-diol 17beta-sulfate; 1,3,5(10)estatriene-3,17beta-diol 3,17beta-diphosphate; 1,3,5(10)estatriene-3,17beta-diol 3-phosphate; 1,3,5(10)estatriene-3,17beta-diol-3-acetate; 1,3,5(10)estatriene-3,17beta-diol-3-benzoate; 1,3,5(10)estatriene-3-ol; 1,3,5(10)estatriene-3-ol 17-one 3-sulfate; 1-[2-(p-[3,4-dihydro-6-methoxy-2-phenyl-1-naphthyl]phenoxy)ethyl]-pyrrolidine hydrochloride; 17beta-hydroxy-5alpha-androstane-3-one; 17beta-hydroxy-5beta-androstane-3-one; 2,4-dibromo-1,3,5(10)estatriene-3,17beta-diol; 2,4-dinitro-1,3,5(10)estatriene-3,17beta-diol; 2-amino-1,3,5(10)estatriene-3,17beta-diol; 2-nitro-1,3,5(10)estatriene-3,17beta-diol; 3-hydroxyestra-1(10),2,4-trien-17-one; 3-methoxy-4-nitroestra-1(10),2,4-trien-17-one; 3beta-hydroxy-5beta-androstane-17-one; 3beta-hydroxy-androst-5-ene-17-one; 4-amino-1,3,5(10)estatriene-3,17beta-diol; 4-nitro-1,3,5(10)estatriene-3,17beta-diol; 5-androstene-3beta,17beta-diol; 5alpha-Androstane-3beta,17beta-diol; androst-5-ene-3beta-ol; diethylstilbestrol; 5alpha-androstanes are weak competitive inhibitors, the product estrone sulfate is not inhibitory, no inhibition with 1,3,5(10)estatriene, 1,3,5,(10)estatriene-3,17beta-diol 3,17beta-disulfate, MER-25, 1-[p-2-diethylaminoethoxyphenyl]-1-phenyl-2-p-methoxyphenyl ethanol and 5-androstene
Ki: 0.00011 mM for 2,4-dibromo-1,3,5(10)estatriene-3,17beta-diol (pH 8.1, 37°C); 0.00015 mM for 4-nitro-1,3,5(10)estatriene-3,17beta-diol (pH 8.1, 37°C); 0.0013 mM for 1,3,5(10)estatriene-3,16alpha-diol (pH 8.1, 37°C); 0.0024 mM for 2-nitro-1,3,5(10)estatriene-3,17beta-diol (pH 8.1, 37°C); 0.0035 mM for 1,3,5(10)estatriene-3-ol (pH 8.1, 37°C); 0.0035 mM for 2-amino-1,3,5(10)estatriene-3,17beta-diol (pH 8.1, 37°C); 0.0035 mM for 4-amino-1,3,5(10)estatriene-3,17beta-diol (pH 8.1, 37°C); 0.0043 mM for 2,4-dinitro-1,3,5(10)estatriene-3,17beta-diol (pH 8.1, 37°C); 0.0043 mM for 3-methoxy-4-nitroestra-1(10),2,4-trien-17-one (pH 8.1, 37°C); 0.0048 mM for (17beta)-3-methoxyestra-1(10),2,4-trien-17-ol (pH 8.1, 37°C); 0.0049 mM for 3-hydroxyestra-1(10),2,4-trien-17-one (pH 8.1, 37°C); 0.0055 mM for 1,3,5(10)estatriene-3,16beta,17beta-triol (pH 8.1, 37°C); 0.0055 mM for (17beta)-3,17-dihydroxy-1,3,5(10)estatriene-6-one (pH 8.1, 37°C); 0.0061 mM for 1,3,5(10)estatriene-3,17beta-diol (pH 8.1, 37°C); 0.0082 mM for 1,3,5(10)estatriene-3,16alpha,17beta-triol (pH 8.1, 37°C); 0.016 mM for 1,3,5(10)estatriene-17beta-ol (pH 8.1, 37°C); 0.017 mM for 1,3,5(10)estatriene-3,17beta-diol-3-acetate (pH 8.1, 37°C); 0.021 mM for 1,3,5(10)estatriene-3,17beta-diol 17beta-phosphate (pH 8.1, 37°C); 0.024 mM for 1,3,5(10)estatriene-3,17beta-diol 3-phosphate (pH 8.1, 37°C); 0.035 mM for 5-androstene-3beta,17beta-diol (pH 8.1, 37°C); 0.038 mM for 17beta-hydroxy-5alpha-androstane-3-one (pH 8.1, 37°C); 0.047 mM for 5alpha-Androstane-3beta,17beta-diol (pH 8.1, 37°C); 0.047 mM for 1,3,5(10)estatriene-3,17beta-diol 17beta-sulfate (pH 8.1, 37°C); 0.05 mM for androst-5-ene-3beta-ol (pH 8.1, 37°C); 0.074 mM for 17beta-hydroxy-5beta-androstane-3-one (pH 8.1, 37°C); 0.074 mM for 1-[2-(p-[3,4-dihydro-6-methoxy-2-phenyl-1-naphthyl]phenoxy)ethyl]-pyrrolidine hydrochloride (pH 8.1, 37°C); 0.09 mM for 1,3,5(10)estatriene-3,17beta-diol-3-benzoate (pH 8.1, 37°C); 0.12 mM for diethylstilbestrol (pH 8.1, 37°C); 0.128 mM for 1,3,5(10)estatriene-3-ol-17-one 3-sulfate (pH 8.1, 37°C); 0.17 mM for 3beta-hydroxy-5-androstene-17-one (pH 8.1, 37°C); 0.302 mM for 3beta-hydroxy-5beta-androstane-17-one (pH 8.1, 37°C); 0.333 mM for 1,3,5(10)estatriene-3,17beta-diol 3,17beta-diphosphate (pH 8.1, 37°C)
Source tissue: adrenal gland

Horwitz, J.P.; Misra, R.S.; Rozhin, J.; Neenan, J.P.; Huo, A.; Godefroi, V.E.; Philips, K.D.; Chung, H.L.; Butke, G.; Brooks, S.C. IV. Synthesis and assay of analogs of adenosine 3,5-diphosphate as inhibitors of bovine adrenal estrogen sulfotranferase (1978), Biochim. Biophys. Acta, 525, 364-372.
Organisms: Bos taurus
Protein: bovine
Natural substrates and products: 3'-phosphoadenylylsulfate + estrone <=> adenosine 3',5'-bisphosphate + estrone 3-sulfate
Substrates and products: simple phenols or steroid alcohols are no substrates
Inhibitors (-): (7-amino-3(beta-D-ribofuranosyl)-pyrazolo-[4,3-d]pyrimidine) 3',5'-diphosphate; 3'-AMP; 7-deazadenosine (tubercidin); 8-bromoadenosine 3',5'-diphosphate; adenosine 3',5'-diphosphate; adenosine 3'-diphosphate 5'-phosphate; adenosine 3'-phosphate 5'-diphosphate; adenosine 5'-phosphosulfate; adenosine 5'-sulfate; adenosine N1-oxide 3,5'-diphosphate; AMP; guanosine 2',3'-cyclic phosphate 5'-phosphate; inosine 3',5'-diphosphate; N6-dimethylaminoadenosine 3',5'-diphosphate; nebularine(9-beta-D-ribofuranosylpurine)adenosine 3',5'-diphosphate; tubercidin 2',5'-diphosphate; tubercidin 3',5'-bisphosphate
Ki: 0.0006 mM for tubercidin 3',5'-bisphosphate (pH 7.5, 37°C); 0.0017 mM for 8-bromoadenosine 3',5'-diphosphate (pH 7.5, 37°C); 0.0053 mM for tubercidin 2',5'-diphosphate (pH 7.5, 37°C); 0.007 mM for adenosine 3',5'-diphosphate (pH 7.5, 37°C); 0.043 mM for (7-amino-3(beta-D-ribofuranosyl)-pyrazolo-[4,3-d]pyrimidine) 3,5''-diphosphate (pH 7.5, 37°C); 0.046 mM for adenosine 3'-diphosphate 5'-phosphate (pH 7.5, 37°C); 0.068 mM for nebularine(9-beta-D-ribofuranosylpurine)adenosine 3',5'-diphosphate (pH 7.5, 37°C); 0.084 mM for guanosine 2',3'-cyclic phosphate 5'-phosphate (pH 7.5, 37°C); 0.116 mM for adenosine 3'-phosphate 5'-diphosphate (pH 7.5, 37°C); 0.125 mM for N6-dimethylaminoadenosine 3',5'-diphosphate (pH 7.5, 37°C); 0.35 mM for adenosine N1-oxide 3,5'-diphosphate (pH 7.5, 37°C); 0.8 mM for inosine 3',5'-diphosphate (pH 7.5, 37°C)
KM: 0.044 mM for adenosine 3'-phosphate 5'-phosphosulfate (pH 7.5, 37°C)
Source tissue: adrenal gland

Horwitz, J.P.; Misra, R.S.; Rozhin, J.; Helmer, S.; Bhuta, A.; Brooks, S.C. Studies on bovine adrenal estrogen sulfotransferase. V. Synthesis and assay of analogs of 3-phosphoadenosine 5-phosphosulfate as cosubstrates for estrogen sulfurylation (1980), Biochim. Biophys. Acta, 613, 85-94.
Organisms: Bos taurus
Protein: bovine
Natural substrates and products: 3'-phosphoadenylylsulfate + estrone <=> adenosine 3',5'-bisphosphate + estrone 3-sulfate
Substrates and products: 8-bromoadenosine 3'-phosphate 5'-phosphosulfate + estrone <=> 8-bromoadenosine 3',5'-bisphosphate + estrone sulfate; adenosine 3'-phosphate 5'-phosphosulfate + estrone <=> adenosine 3',5'-bisphosphate + estrone sulfate; formycin 3'-phosphate 5'-phosphosulfate + estrone <=> formycin 3',5'-bisphosphate + estrone sulfate; dehydroepiandrosterone is no substrate; tubercidin 3'-phosphate 5'-phosphosulfate + estrone <=> tubercidin 3',5'-bisphosphate + estrone sulfate
Inhibitors (-): (7-amino-3(beta-D-ribofuranosyl)-pyrazolo-[4,3-d]pyrimidine) 3',5'-diphosphate; 8-bromoadenosine 3'-phosphate 5'-phosphosulfate; adenosine 2',5'-diphosphate (noncompetitive inhibition); adenosine 3',5'-diphosphate; formycin 3'-phosphate 5'-phosphosulfate; inosine 3',5'-diphosphate; nebularine 3',5'-diphosphate; tubercidin 2',5'-diphosphate (noncompetitive inhibition); tubercidin 3'-phosphate 5'-phosphosulfate
Ki: 0.0006 mM for tubercidin 3'-phosphate 5'-phosphosulfate (pH 7.5, 37°C, competitive inhibition); 0.0017 mM for 8-bromoadenosine 3'-phosphate 5'-phosphosulfate (pH 7.5, 37°C, competitive inhibition); 0.005 mM for tubercidin 2',5'-diphosphate (pH 7.5, 37°C, noncompetitive inhibition); 0.007 mM for adenosine 3',5'-diphosphate (pH 7.5, 37°C); 0.043 mM for formycin 3'-phosphate 5'-phosphosulfate (pH 7.5, 37°C, noncompetitive inhibition); 0.068 mM for nebularine 3',5'-diphosphate (pH 7.5, 37°C); 0.8 mM for inosine 3',5'-diphosphate (pH 7.5, 37°C); 12.9 mM for adenosine 2',5'-diphosphate (pH 7.5, 37°C, noncompetitive inhibition)
KM: 0.018 mM for 8-bromoadenosine 3'-phosphate 5'-phosphosulfate (pH 7.5, 37°C); 0.021 mM for tubercidin 3'-phosphate 5'-phosphosulfate (pH 7.5, 37°C); 0.13 mM for formycin 3'-phosphate 5'-phosphosulfate (pH 7.5, 37°C)

Freeman, D.J.; Saidi, F.; Hobkirk, R. Estrogen sulfotransferase activity in guinea pig uterus and chorion (1983), J. Steroid Biochem., 18, 23-27.
Organisms: Cavia porcellus
Protein: guinea pig
Natural substrates and products: 3'-phosphoadenylylsulfate + estrone <=> adenosine 3',5'-bisphosphate + estrone 3-sulfate
Substrates and products: 3'-phosphoadenylylsulfate + 17beta-estradiol <=> adenosine 3',5'-bisphosphate + estradiol 3-sulfate; 3'-phosphoadenylylsulfate + estriol <=> adenosine 3',5'-bisphosphate + estriol 3-sulfate; p-nitrophenol and several neutral steroids are no substrates
Metals and ions: Ca2+; Mg2+; Mn2+
Activators (+): monothiolglycerol (stimulates uterine and chorion enzymes by 5fold and 15fold)
Source tissue: chorion; uterus
pI: 5.8

Tseng, L.; Lee, L.Y.; Mazella, J. Estrogen sulfotransferase in human placenta (1985), J. Steroid Biochem., 22, 611-615.
Organisms: Homo sapiens
Protein: human
Natural substrates and products: 3'-phosphoadenylylsulfate + estradiol <=> adenosine 3',5'-bisphosphate + estradiol 3-sulfate (best substrate); 3'-phosphoadenylylsulfate + estrone <=> adenosine 3',5'-bisphosphate + estrone 3-sulfate
Substrates and products: 3'-phosphoadenylylsulfate + dehydroepiandrosterone <=> adenosine 3',5'-bisphosphate + dehydroepiandrosterone 3-sulfate; 3'-phosphoadenylylsulfate + estriol <=> adenosine 3',5'-bisphosphate + estriol 3-sulfate
Localisation: cytosol
Source tissue: placenta
Molecular weight: 68000 Da (SDS-PAGE)
pI: 5.8 (placental enzyme, isoelectrofocusing)
Names used: ESFT

Dick, C.M.; Hobkirk, R. Characteristics and behavior during partial purification of estrogen sulfotransferase of guinea pig liver and chorion (1987), Biochim. Biophys. Acta, 925, 362-370.
Organisms: Cavia porcellus
Protein: guinea pig; english shorthair
Natural substrates and products: 3'-phosphoadenylylsulfate + estradiol <=> adenosine 3',5'-bisphosphate + estradiol 3-sulfate; 3'-phosphoadenylylsulfate + estrone <=> adenosine 3',5'-bisphosphate + estrone 3-sulfate
Substrates and products: activity toward dehydroepiandrosterone and testosterone is minimal or undetectable
Metals and ions: Ca2+ (activity is stimulated 2fold by 15 mM CaCl2); Mg2+ (activity is stimulated 2fold by 15 mM MgCl2); Zn2+ (weakly stimulatory at 2.5 mM ZnCl2)
Activators (+): monothiolglycerol (activity is stimulated 10fold by 25 mM)
Inhibitors (-): ZnCl2 (inhibition of liver isoenzyme at 15 mM)
Localisation: cytosol
Source tissue: chorion; liver
Molecular weight: 50000 Da (chorion enzyme, gel filtration); 52300 Da (liver enzyme, gel filtration)
pH optimum: 8 (liver isoenzyme)
Stability: not stabilized by 20% glycerol or 25 mM NaCl
Storage: -20°C, 25 mM monothiolglycerol, 20% loss of activity in 1 week; -20°C, partially purified enzyme exhibits large losses of activity within 1 week
Purification: partial, liver and chorion isoenzymes

Hobkirk, R. Heterogeneity of guinea pig chorion and liver estrogen sulfotransferases (1988), J. Steroid Biochem., 29, 87-91.
Organisms: Cavia porcellus
Protein: guinea pig
Natural substrates and products: 3'-phosphoadenylylsulfate + estradiol <=> adenosine 3',5'-bisphosphate + estradiol 3-sulfate; 3'-phosphoadenylylsulfate + estrone <=> adenosine 3',5'-bisphosphate + estrone 3-sulfate
Inhibitors (-): 17beta-estradiol (inhibits sulfation of estrone); estrone (inhibits sulfation of estradiol)
Localisation: cytosol
Source tissue: chorion; liver
Molecular weight: 48000-52000 Da (gel filtration)
Stability: extremely unstable
Names used: EST (2 isoforms)

Hobkirk, R.; Glasier, M.A.; Brown, L.Y. Purification and some characteristics of an oestrogen sulphotransferase from guinea pig adrenal gland and its non-identity with adrenal pregnenolone sulphotransferase (1990), Biochem. J., 268, 759-764.
Organisms: Cavia porcellus, Cavia porcellus Hartley
Protein: guinea pig; english shorthair; Hartley [Cavia porcellus]; Hartley [Cavia porcellus Hartley]
Natural substrates and products: 3'-phosphoadenylylsulfate + estradiol <=> adenosine 3',5'-bisphosphate + estradiol 3-sulfate [Cavia porcellus, Cavia porcellus Hartley]; 3'-phosphoadenylylsulfate + estrone <=> adenosine 3',5'-bisphosphate + estrone 3-sulfate [Cavia porcellus, Cavia porcellus Hartley]
Specific activity: 0.0274 µmol/min/mg [Cavia porcellus]
Localisation: cytosol [Cavia porcellus]
Source tissue: adrenal gland [Cavia porcellus]; ovary [Cavia porcellus]; testis [Cavia porcellus]
Subunits: dimer (2 * 34000-36000, SDS-PAGE) [Cavia porcellus]
Molecular weight: 67000 Da (gel filtration) [Cavia porcellus]
pH optimum: 8 [Cavia porcellus]
pI: 5.5 (2 forms of the enzyme, FPLC chromatofocusing in a pH gradient of 4.0-7.1) [Cavia porcellus]; 6.1 (2 forms of the enzyme, FPLC chromatofocusing in a pH gradient of 4.0-7.1) [Cavia porcellus]
Storage: -20°C, freshly prepared adrenal cytosol loses no estrogen sulfotransferase activity during storage for periods of up to 5 months [Cavia porcellus]; -20°C, partially purified enzyme may be stored for 2-3 weeks without loss of activity [Cavia porcellus]; 0°C, fresh cytosol retains 85% of activity after 20 days, 50% after 50 days [Cavia porcellus]

Adams, J.B. Enzymic synthesis of steroid sulphates. XVII. On the structure of bovine estrogen sulphotransferase (1991), Biochim. Biophys. Acta, 1076, 282-288.
Organisms: Bos taurus
Protein: bovine
Natural substrates and products: 3'-phosphoadenylylsulfate + estrone <=> adenosine 3',5'-bisphosphate + estrone 3-sulfate (also involved in the regulation of 17beta-estradiol levels in target tissue cells)
Substrates and products: 3'-phosphoadenylylsulfate + 17beta-estradiol <=> adenosine 3',5'-bisphosphate + estradiol 3-sulfate; 3'-phosphoadenylylsulfate + estrone <=> adenosine 3',5'-bisphosphate + estrone 3-sulfate
Source tissue: liver; placenta (placenta cotyledons)
Subunits: dimer (2 * 35000, SDS-PAGE)
Molecular weight: 35000 Da (calculated from cDNA, SDS-PAGE); 70000 Da (PAGE)
pI: 5.3 (isoelectric focusing, active enzyme exists in polymorphic forms); 5.7 (isoelectric focusing, active enzyme exists in polymorphic forms); 5.9 (isoelectric focusing, active enzyme exists in polymorphic forms)
Cloning: cDNA cloned

Glasier, M.A.; Glutek, S.M.; Hobkirk, R. Comparison of estrogen sulfotransferase and pregnenolone sulfotransferase of guinea pig (1992), Steroids, 57, 295-300.
Organisms: Cavia porcellus
Protein: guinea pig
Substrates and products: 3'-phosphoadenylylsulfate + pregnenolone <=> adenosine 3',5'-bisphosphate + pregnenolone 3-sulfate
Inhibitors (-): iodoacetamide; iodoacetate; N-ethylmaleimide
Source tissue: adrenal gland; chorion

Oeda, T.; Lee, Y.C.; Driscoll, W.J.; Chen, H.C.; Strott, C.A. Molecular cloning and expression of a full-length complementary DNA encoding the guinea pig adrenocortical estrogen sulfotransferase (1992), Mol. Endocrinol., 6, 1216-1226.
Organisms: Cavia porcellus
Protein: guinea pig
Localisation: cytosol
Source tissue: adrenal gland; liver
Molecular weight: 34000 Da (Western blot); 35160 Da (calculated from amino acid sequence)
pI: 6.4 (recombinant EST, expressed in COS-7 cells, single pI)
Cloning: EST cDNA inserted into the pcDNA 1 eukaryotic expression vector and transfected into COS-7 cells and expressed
Names used: EST

Hondoh, T.; Suzuki, T.; Hirato, K.; Saitoh, H.; Kadofuku, T.; Sato, T.; Yanahara, T. Purification and properties of estrogen sulfotransferase of human fetal liver (1993), Biomed. Res., 14, 129-136.
Organisms: Homo sapiens
Protein: human
Natural substrates and products: 3'-phosphoadenylylsulfate + estrone <=> adenosine 3',5'-bisphosphate + estrone 3-sulfate
Substrates and products: 3'-phosphoadenylylsulfate + pregnenolone <=> adenosine 3',5'-bisphosphate + pregnenolone 3-sulfate
KM: 0.0166 mM for estrone
Localisation: cytosol
Source tissue: liver (fetal liver)
Molecular weight: 36000 Da (SDS-PAGE)

Aksoy, I.A.; Wood, T.C.; Weinshilboum, R. Human liver estrogen sulfotransferase: identification by cDNA cloning and expression (1994), Biochem. Biophys. Res. Commun., 200, 1621-1629.
Organisms: Homo sapiens
Protein: human
Natural substrates and products: 3'-phosphoadenylylsulfate + estrone <=> adenosine 3',5'-bisphosphate + estrone 3-sulfate
Substrates and products: 3'-phosphoadenylylsulfate + dehydroepiandrosterone <=> adenosine 3',5'-bisphosphate + dehydroepiandrosterone 3-sulfate; 3'-phosphoadenylylsulfate + p-nitrophenol <=> adenosine 3',5'-bisphosphate + p-nitrophenyl sulfate; dopamine is no substrate
Metals and ions: Mg2+ (1.25 mM increases EST activity 20% with estrone as substrate)
Activators (+): NaCl (activity of liver EST transiently expressed in COS-1 cells increases 86% in presence of 150 mM)
Inhibitors (-): 2,6-Dichloro-4-nitrophenol
KM: 0.00017 mM for estrone (pH 6.5, 37°C); 0.00085 mM for dehydroepiandrosterone (pH 6.5, 37°C)
Source tissue: liver
Thermal stability: 30-45 °C (thermal inactivation at 45°C)
Cloning: EST cDNA cloned and expressed in COS-1 cells

Bernier, F.; Lopez, S.I.; Labrie, F.; van Luu, T. Cloning and expression of cDNA encoding human placental estrogen sulfotransferase (1994), Mol. Cell. Endocrinol., 99, R11-R15.
Organisms: Homo sapiens
Protein: human
Natural substrates and products: 3'-phosphoadenylylsulfate + estrone <=> adenosine 3',5'-bisphosphate + estrone 3-sulfate
Source tissue: placenta
Molecular weight: 34200 Da (calculated from cDNA)
Cloning: human placental cDNA library constructed in lambda gt11, expression vector encoding estrogen sulfotransferase transfected in human adrenal adenocarcinoma SW-13 cells